Pathway: L-leucine biosynthesis
Organism: Sinorhizobium fredii (strain NBRC 101917 / NGR234)

Class: Amino-acid biosynthesis

Sub-pathway: L-leucine from 3-methyl-2-oxobutanoate
Step 2 of 4: 3-isopropylmalate dehydratase large subunit, gene leuC (NGR_c31400), UniProt C3M9V0, EC 4.2.1.33
  (2R,3S)-3-isopropylmalate = (2S)-2-isopropylmalate [RHEA:32287]
  Cofactors: [4Fe-4S] cluster
  Function: Catalyzes the isomerization between 2-isopropylmalate and 3-isopropylmalate, via the formation of 2-isopropylmaleate.
  Evidence for the pathway: by sequence model
Step 2 of 4: 3-isopropylmalate dehydratase small subunit, gene leuD (NGR_c31560), UniProt C3M9W6, EC 4.2.1.33
  (2R,3S)-3-isopropylmalate = (2S)-2-isopropylmalate [RHEA:32287]
  Function: Catalyzes the isomerization between 2-isopropylmalate and 3-isopropylmalate, via the formation of 2-isopropylmaleate.
  Evidence for the pathway: by sequence model
